Clefamide (INN)
KEGG drug D07354

Properties
* Formula: C17H16Cl2N2O5
* Exact mass: 398.0436
* Mol weight: 399.22

Efficacy
* Amebicide, Antiprotozoal

Classification
* Anatomical Therapeutic Chemical (ATC) classification > P ANTIPARASITIC PRODUCTS, INSECTICIDES AND REPELLENTS > P01 ANTIPROTOZOALS > P01A AGENTS AGAINST AMOEBIASIS AND OTHER PROTOZOAL DISEASES > P01AC Dichloroacetamide derivatives > P01AC02 Clefamide
* Antimicrobials > Antiparasitics > Agents against Amebiasis and other antiprotozoals > Dichloroacetamide derivatives

Comment
* Dichloroacetamide derivative
* ATC code: P01AC02

Cross-references
* CAS: 3576-64-5
* PubChem: 51091691
* LigandBox: D07354
* NIKKAJI: J8.170A
